Left side:
- coproporphyrinogen III [coproporphyrinogen III(4−)] (inside): CHEBI:57309; formula C36H40N4O8, charge -4; SMILES Cc1c2[nH]c(c1CCC(=O)[O-])Cc1[nH]c(c(CCC(=O)[O-])c1C)Cc1[nH]c(c(CCC(=O)[O-])c1C)Cc1[nH]c(c(C)c1CCC(=O)[O-])C2
- ATP [ATP(4−)]: CHEBI:30616; formula C10H12N5O13P3, charge -4; SMILES Nc1ncnc2c1ncn2[C@@H]1O[C@H](COP(=O)([O-])OP(=O)([O-])OP(=O)([O-])[O-])[C@@H](O)[C@H]1O
- H2O [water]: CHEBI:15377; formula H2O, charge 0; SMILES O
Right side:
- coproporphyrinogen III [coproporphyrinogen III(4−)] (outside): CHEBI:57309; formula C36H40N4O8, charge -4; SMILES Cc1c2[nH]c(c1CCC(=O)[O-])Cc1[nH]c(c(CCC(=O)[O-])c1C)Cc1[nH]c(c(CCC(=O)[O-])c1C)Cc1[nH]c(c(C)c1CCC(=O)[O-])C2
- ADP [ADP(3−)]: CHEBI:456216; formula C10H12N5O10P2, charge -3; SMILES Nc1ncnc2c1ncn2[C@@H]1O[C@H](COP(=O)([O-])OP(=O)([O-])[O-])[C@@H](O)[C@H]1O
- phosphate [hydrogenphosphate]: CHEBI:43474; formula HO4P, charge -2; SMILES O=P([O-])([O-])O
- H(+) [hydron]: CHEBI:15378; formula H, charge 1; SMILES [H+]
Reaction SMILES (left to right): CC1=C2CC3=C(C)C(CCC(=O)[O-])=C(CC4=C(CCC(=O)[O-])C(C)=C(CC5=C(CCC(=O)[O-])C(C)=C(CC(=C1CCC(=O)[O-])N2)N5)N4)N3.NC1=NC=NC2=C1N=CN2[C@@H]1O[C@H](COP(=O)([O-])OP(=O)([O-])OP(=O)([O-])[O-])[C@@H](O)[C@H]1O.[H]O[H]>>CC1=C2CC3=C(C)C(CCC(=O)[O-])=C(CC4=C(CCC(=O)[O-])C(C)=C(CC5=C(CCC(=O)[O-])C(C)=C(CC(=C1CCC(=O)[O-])N2)N5)N4)N3.NC1=NC=NC2=C1N=CN2[C@@H]1O[C@H](COP(=O)([O-])OP(=O)([O-])[O-])[C@@H](O)[C@H]1O.O=P([O-])([O-])O.[H+]
Status: approved, transport across a membrane, chemically balanced.

Enzymes curated in Swiss-Prot (5 proteins, 5 organisms):
- Homo sapiens (Human): ABCB6, ATP-binding cassette sub-family B member 6 (Q9NP58; physiological direction left-to-right; by similarity)
- Mesocricetus auratus (Golden hamster): ABCB6, ATP-binding cassette sub-family B member 6 (A0A125QXJ1; physiological direction left-to-right; by similarity)
- Mus musculus (Mouse): Abcb6, ATP-binding cassette sub-family B member 6 (Q9DC29; physiological direction left-to-right; curator inference; PMID:22294697)
- Rattus norvegicus (Rat): Abcb6, ATP-binding cassette sub-family B member 6 (O70595; physiological direction left-to-right; by similarity)
- Xenopus tropicalis (Western clawed frog) (Silurana tropicalis): abcb6, ATP-binding cassette sub-family B member 6 (Q08D64; physiological direction left-to-right; by similarity)

Literature: PMID:23792964, PMID:22294697

These participants make up RHEA:66680: coproporphyrinogen III(in) + ATP + H2O = coproporphyrinogen III(out) + ADP + phosphate + H(+)
